Causal activity model. Organism: Drosophila melanogaster.

1. peptide-O-fucosyltransferase activity, enabled by Ofut1 [direct assay: PMID 12526814]
   input: GDP-beta-L-fucose [PMID 12526814]; Protein serine [PMID 12526814]
   occurs in: endoplasmic reticulum [PMID 15692013]
   part of: protein O-linked glycosylation via fucose [PMID 12526814]
   provides input for step 2 (fng O-fucosylpeptide 3-beta-N-acetylglucosaminyltransferase activity) [direct assay: PMID 12526814]

2. O-fucosylpeptide 3-beta-N-acetylglucosaminyltransferase activity, enabled by fng [direct assay: PMID 10935637]
   input: UDP-N-acetyl-alpha-D-glucosamine(2-) [PMID 10935637]
   occurs in: Golgi membrane [PMID 10899003]
   part of: protein O-linked glycosylation via fucose [PMID 10935626]
   provides input for step 3 (protein glucuronosyltransferase activity) [direct assay: PMID 10935637]

3. glucuronosyltransferase activity, enabled by protein [curator inference: GO_REF:0000111]
   input: UDP-alpha-D-glucuronate(3-)
   occurs in: Golgi apparatus [GO_REF:0000111]
   part of: protein O-linked glycosylation via fucose [GO_REF:0000111]

Gene products: Ofut1, fng

Model: Protein O-linked glycosylation (O-linked fucosylation) (Dmel)
final output CHEBI:59523 O-glycoprotein is not available in ChEBI